Operon: spoVB to yrzE operon
Species: Bacillus subtilis 168
Database: SubtiWiki

Genes in order:
1. spoVB (BSU_27670): sporulation-specific MurJ family lipid II flippase
2. yrzE (BSU_27690): unknown

Sigma factor: sigE
Repressed by: spoIIID
